A compound

Properties:
* Formula: C21H34O2
* Exact mass: 318.2559
* Mol weight: 318.49

Reactions:
* 3beta-Hydroxy-4beta-hydroxymethyl-4alpha-methylsteroid + NADH + H+ + Oxygen <=> this compound + NAD+ + 2 H2O (R12358, EC 1.14.13.246)
* this compound + NADH + H+ + Oxygen <=> 3beta-Hydroxy-4alpha-methylsteroid-4beta-carboxylate + NAD+ + H2O (R12359, EC 1.14.13.246)

This compound is 3beta-Hydroxy-4beta-formyl-4alpha-methylsteroid.
KEGG compound C22105

Comment:
* Generic compound in reaction hierarchy

Cross-references:
* PubChem: 405226300
